Curated chemical-gene interactions, Comparative Toxicogenomics Database
Organism: Danio rerio

The compound results in decreased expression of mRNA:
- nr5a1a (PMID 20732339)

The compound results in increased expression of mRNA:
- pomca (PMID 20732339)

Compound: Aminoglutethimide (MeSH D000616)
